Pathway figure: Kyoto Encyclopedia of Genes and Genomes (KEGG) pathway enrichment analysis of MAGE A11 in patients with esophageal squamous cell carcinoma (ESCC)
Paper: Analysis of the function of MAGE-A in esophageal carcinoma by bioinformatics. Xiaohua Chen, et al. Medicine (Baltimore). 2019 May;98(21):e15774. PMC6571408, F9
Text mining of the figure suggests these Homo sapiens genes: TNF, MTOR, BAS

Caption: Kyoto Encyclopedia of Genes and Genomes (KEGG) pathway enrichment analysis of MAGE A11 in patients with esophageal squamous cell carcinoma (ESCC). The result showed that A11 was enriched in chemokine signaling pathway. The more large volume of the cycle represents the lower P value.
